MNXR198394: aldehyde dehydrogenase [NAD(P)]

Reaction: (2E)-geranial + NADP(+) + H2O = geranate + 2 H(+) + NADPH
Mass and charge balanced.
Compounds:
- (2E)-geranial (MNXM1368412; chebi:16980), C10H16O, charge 0, SMILES CC(C)=CCC/C(C)=C/C=O
- NADP(+) (MNXM5; chebi:58349), C21H25N7O17P3, charge -3, SMILES NC(=O)C1=CC=C[N+]([C@@H]2O[C@H](COP(=O)([O-])OP(=O)([O-])OC[C@H]3O[C@@H](N4C=NC5=C4N=CN=C5N)[C@H](OP(=O)([O-])[O-])[C@@H]3O)[C@@H](O)[C@H]2O)=C1
- H2O (WATER; mnx:WATER), H2O, charge 0, SMILES [H]O[H]
- geranate (MNXM1370332; chebi:67260), C10H15O2, charge -1, SMILES CC(C)=CCC/C(C)=C/C(=O)[O-]
- H(+) (MNXM1; mnx:PROTON), H, charge 1, SMILES [H+]
- NADPH (MNXM738702; chebi:57783), C21H26N7O17P3, charge -4, SMILES NC(=O)C1=CN([C@@H]2O[C@H](COP(=O)([O-])OP(=O)([O-])OC[C@H]3O[C@@H](N4C=NC5=C4N=CN=C5N)[C@H](OP(=O)([O-])[O-])[C@@H]3O)[C@@H](O)[C@H]2O)C=CC1
EC numbers: 1.2.1.5 (aldehyde dehydrogenase [NAD(P)(+)])

The same reaction in each source database:
- ModelSEED rxn38037 (aldehyde dehydrogenase [NAD(P)]; ALDEHYDE-DEHYDROGENASE-NADORNOP+-RXN.c.maizeexp.CPD-7618_GERANIAL_NADP_NADPH): H2O + NADP + Geranial = NADPH + 2 H+ + Geranic acid
